guaB
Bacillus subtilis 168, DBTBS 4.1

Genes
Genes Synonyms Direction Genome position Function COG ID
guaB guaA + 15915..17381 COG0516F

Operon evidence: Northern blotting
Reference: BSORF

Promoters

No Data

Terminator

Terminator sequence Absolute position Position from stop codon Free energy [kcal/mol] Downstream of
CATTTGACAGGGTCTCTGACTCTGTCTATTTTTTTTATACTGA
     >>>>>>>>>   <<<<<<<<<
17408..17428
27..47
-15.7
guaB
